Ozone (part 31 of 32)
Mus musculus, Comparative Toxicogenomics Database, MeSH D010126

- [Air Pollutants results in increased abundance of [Ozone co-treated with Soot]] which results in increased expression of WDR46 mRNA (PMID 34911549)
- [Air Pollutants results in increased abundance of Ozone] which results in increased expression of WDR46 mRNA (PMID 34911549)
- [Air Pollutants results in increased abundance of [Ozone co-treated with Soot]] which results in increased expression of WDR55 mRNA (PMID 34911549)
- [Air Pollutants results in increased abundance of Ozone] which results in decreased expression of WDR69 mRNA (PMID 27106289)
- [Air Pollutants results in increased abundance of [Ozone co-treated with Soot]] which results in increased expression of WDR76 mRNA (PMID 34911549)
- [Air Pollutants results in increased abundance of Ozone] which results in increased expression of WDR76 mRNA (PMID 34911549)
- [Air Pollutants results in increased abundance of Ozone] which results in increased expression of WDR77 mRNA (PMID 34911549)
- [Air Pollutants results in increased abundance of [Ozone co-treated with Soot]] which results in increased expression of WDR89 mRNA (PMID 34911549)
- [Air Pollutants results in increased abundance of Ozone] which results in decreased expression of WDR96 mRNA (PMID 27106289)
- [Air Pollutants results in increased abundance of [Ozone co-treated with Soot]] which results in increased expression of WEE1 mRNA (PMID 34911549)
- [Air Pollutants results in increased abundance of Ozone] which results in increased expression of WEE1 mRNA (PMID 34911549)
- [Air Pollutants results in increased abundance of [Ozone co-treated with Soot]] which results in decreased expression of WFDC1 mRNA (PMID 34911549)
- [Air Pollutants results in increased abundance of Ozone] which results in decreased expression of WFDC1 mRNA (PMID 34911549)
- [Air Pollutants results in increased abundance of [Ozone co-treated with Soot]] which results in increased expression of WFDC13 mRNA (PMID 34911549)
- [Air Pollutants results in increased abundance of [Ozone co-treated with Soot]] which results in increased expression of WFDC2 mRNA (PMID 34911549)
- [Air Pollutants results in increased abundance of [Ozone co-treated with Soot]] which results in increased expression of WFDC21 mRNA (PMID 34911549)
- [Air Pollutants results in increased abundance of Ozone] which results in increased expression of WFDC21 mRNA (PMID 34911549)
- [Air Pollutants results in increased abundance of [Ozone co-treated with Soot]] which results in increased expression of WFDC3 mRNA (PMID 34911549)
- [Air Pollutants results in increased abundance of [Ozone co-treated with Soot]] which results in decreased expression of WFDC6A mRNA (PMID 34911549)
- [Air Pollutants results in increased abundance of Ozone] which results in decreased expression of WFDC8 mRNA (PMID 34911549)
- [Air Pollutants results in increased abundance of Ozone] which results in increased expression of WHSC1 mRNA (PMID 27106289)
- [Air Pollutants results in increased abundance of [Ozone co-treated with Soot]] which results in decreased expression of WIF1 mRNA (PMID 34911549)
- [Air Pollutants results in increased abundance of Ozone] which results in decreased expression of WIF1 mRNA (PMID 27106289, 34911549)
- [Air Pollutants results in increased abundance of Ozone] which results in increased expression of WISP1 mRNA (PMID 27106289)
- [Air Pollutants results in increased abundance of Ozone] which results in decreased expression of WISP3 mRNA (PMID 27106289)
- [Air Pollutants results in increased abundance of Ozone] which results in increased expression of WNT10A mRNA (PMID 27106289)
- [Air Pollutants results in increased abundance of Ozone] which results in decreased expression of WNT10B mRNA (PMID 27106289)
- [Air Pollutants results in increased abundance of [Ozone co-treated with Soot]] which results in decreased expression of WNT2 mRNA (PMID 34911549)
- [Air Pollutants results in increased abundance of [Ozone co-treated with Soot]] which results in increased expression of WNT7A mRNA (PMID 34911549)
- [Air Pollutants results in increased abundance of Ozone] which results in increased expression of WNT7A mRNA (PMID 34911549)
- [Air Pollutants results in increased abundance of [Ozone co-treated with Soot]] which results in increased expression of WNT7B mRNA (PMID 34911549)
- [Air Pollutants results in increased abundance of Ozone] which results in increased expression of WNT7B mRNA (PMID 34911549)
- [Air Pollutants results in increased abundance of [Ozone co-treated with Soot]] which results in increased expression of WRAP53 mRNA (PMID 34911549)
- [Air Pollutants results in increased abundance of [Ozone co-treated with Soot]] which results in decreased expression of WSCD1 mRNA (PMID 34911549)
- [Air Pollutants results in increased abundance of [Ozone co-treated with Soot]] which results in decreased expression of WSCD2 mRNA (PMID 34911549)
- [Air Pollutants results in increased abundance of Ozone] which results in decreased expression of XIST mRNA (PMID 27106289)
- [Air Pollutants results in increased abundance of [Ozone co-treated with Soot]] which results in increased expression of XK mRNA (PMID 34911549)
- [Air Pollutants results in increased abundance of Ozone] which results in increased expression of XK mRNA (PMID 34911549)
- [Air Pollutants results in increased abundance of [Ozone co-treated with Soot]] which results in increased expression of XKR5 mRNA (PMID 34911549)
- [Air Pollutants results in increased abundance of Ozone] which results in increased expression of XKR5 mRNA (PMID 34911549)
- [Air Pollutants results in increased abundance of Ozone] which results in decreased expression of XLR3B mRNA (PMID 34911549)
- [Air Pollutants results in increased abundance of Ozone] which results in decreased expression of XLR4A mRNA (PMID 34911549)
- [Air Pollutants results in increased abundance of [Ozone co-treated with Soot]] which results in decreased expression of XPNPEP2 mRNA (PMID 34911549)
- [Air Pollutants results in increased abundance of Ozone] which results in decreased expression of XPNPEP2 mRNA (PMID 34911549)
- [Air Pollutants results in increased abundance of Ozone] which results in increased expression of XPO5 mRNA (PMID 27106289, 34911549)
- [Air Pollutants results in increased abundance of [Ozone co-treated with Soot]] which results in increased expression of XRCC5 mRNA (PMID 34911549)
- [Air Pollutants results in increased abundance of [Ozone co-treated with Soot]] which results in increased expression of XRCC6 mRNA (PMID 34911549)
- [Air Pollutants results in increased abundance of Ozone] which results in increased expression of XRCC6 mRNA (PMID 34911549)
- [Air Pollutants results in increased abundance of [Ozone co-treated with Soot]] which results in decreased expression of YAE1D1 mRNA (PMID 34911549)
- [Air Pollutants results in increased abundance of [Ozone co-treated with Soot]] which results in increased expression of YBX2 mRNA (PMID 34911549)
- [Air Pollutants results in increased abundance of Ozone] which results in increased expression of YBX2 mRNA (PMID 34911549)
- [Air Pollutants results in increased abundance of [Ozone co-treated with Soot]] which results in increased expression of YPEL1 mRNA (PMID 34911549)
- [Air Pollutants results in increased abundance of Ozone] which results in decreased expression of YPEL1 mRNA (PMID 27106289)
- [Air Pollutants results in increased abundance of Ozone] which results in increased expression of YPEL1 mRNA (PMID 34911549)
- [Air Pollutants results in increased abundance of [Ozone co-treated with Soot]] which results in decreased expression of YPEL3 mRNA (PMID 34911549)
- [Air Pollutants results in increased abundance of Ozone] which results in decreased expression of YPEL3 mRNA (PMID 34911549)
- [Air Pollutants results in increased abundance of [Ozone co-treated with Soot]] which results in decreased expression of ZBTB10 mRNA (PMID 34911549)
- [Air Pollutants results in increased abundance of [Ozone co-treated with Soot]] which results in decreased expression of ZBTB16 mRNA (PMID 34911549)
- [Air Pollutants results in increased abundance of Ozone] which affects the expression of ZBTB16 mRNA (PMID 34911549)
- [Air Pollutants results in increased abundance of Ozone] which results in decreased expression of ZBTB20 mRNA (PMID 34911549)
- [Air Pollutants results in increased abundance of [Ozone co-treated with Soot]] which results in increased expression of ZBTB25 mRNA (PMID 34911549)
- [Air Pollutants results in increased abundance of [Ozone co-treated with Soot]] which results in decreased expression of ZBTB39 mRNA (PMID 34911549)
- [Air Pollutants results in increased abundance of [Ozone co-treated with Soot]] which results in decreased expression of ZBTB46 mRNA (PMID 34911549)
- [Air Pollutants results in increased abundance of Ozone] which results in increased expression of ZBTB7A mRNA (PMID 27106289)
- [Air Pollutants results in increased abundance of [Ozone co-treated with Soot]] which results in decreased expression of ZC3H10 mRNA (PMID 34911549)
- [Air Pollutants results in increased abundance of Ozone] which results in increased expression of ZC3H10 mRNA (PMID 27106289)
- [Air Pollutants results in increased abundance of [Ozone co-treated with Soot]] which results in decreased expression of ZC3H12D mRNA (PMID 34911549)
- [Air Pollutants results in increased abundance of Ozone] which results in decreased expression of ZCCHC12 mRNA (PMID 27106289)
- [Air Pollutants results in increased abundance of [Ozone co-treated with Soot]] which results in decreased expression of ZCCHC24 mRNA (PMID 34911549)
- [Air Pollutants results in increased abundance of Ozone] which results in decreased expression of ZCCHC7 mRNA (PMID 27106289)
- [Air Pollutants results in increased abundance of Ozone] which results in decreased expression of ZCWPW2 mRNA (PMID 27106289)
- [Air Pollutants results in increased abundance of [Ozone co-treated with Soot]] which results in increased expression of ZDHHC15 mRNA (PMID 34911549)
- [Air Pollutants results in increased abundance of Ozone] which results in increased expression of ZDHHC15 mRNA (PMID 34911549)
- [Air Pollutants results in increased abundance of [Ozone co-treated with Soot]] which results in increased expression of ZDHHC2 mRNA (PMID 34911549)
- [Air Pollutants results in increased abundance of Ozone] which results in increased expression of ZDHHC2 mRNA (PMID 34911549)
- [Air Pollutants results in increased abundance of [Ozone co-treated with Soot]] which results in decreased expression of ZEB1 mRNA (PMID 34911549)
- [Air Pollutants results in increased abundance of Ozone] which results in decreased expression of ZEB2 mRNA (PMID 27106289)
- [Air Pollutants results in increased abundance of Ozone] which results in decreased expression of ZFAND3 mRNA (PMID 34911549)
- [Air Pollutants results in increased abundance of [Ozone co-treated with Soot]] which results in increased expression of ZFAND4 mRNA (PMID 34911549)
- [Air Pollutants results in increased abundance of Ozone] which results in decreased expression of ZFHX3 mRNA (PMID 34911549)
- [Air Pollutants results in increased abundance of Ozone] which results in decreased expression of ZFP1 mRNA (PMID 34911549)
- [Air Pollutants results in increased abundance of [Ozone co-treated with Soot]] which results in decreased expression of ZFP12 mRNA (PMID 34911549)
- [Air Pollutants results in increased abundance of [Ozone co-treated with Soot]] which results in decreased expression of ZFP157 mRNA (PMID 34911549)
- [Air Pollutants results in increased abundance of Ozone] which results in increased expression of ZFP157 mRNA (PMID 27106289)
- [Air Pollutants results in increased abundance of Ozone] which results in increased expression of ZFP180 mRNA (PMID 27106289)
- [Air Pollutants results in increased abundance of Ozone] which results in increased expression of ZFP219 mRNA (PMID 34911549)
- [Air Pollutants results in increased abundance of [Ozone co-treated with Soot]] which results in decreased expression of ZFP276 mRNA (PMID 34911549)
- [Air Pollutants results in increased abundance of Ozone] which results in decreased expression of ZFP300 mRNA (PMID 27106289)
- [Air Pollutants results in increased abundance of Ozone] which results in decreased expression of ZFP318 mRNA (PMID 34911549)
- [Air Pollutants results in increased abundance of [Ozone co-treated with Soot]] which results in decreased expression of ZFP319 mRNA (PMID 34911549)
- [Air Pollutants results in increased abundance of Ozone] which results in decreased expression of ZFP329 mRNA (PMID 34911549)
- [Air Pollutants results in increased abundance of [Ozone co-treated with Soot]] which results in decreased expression of ZFP346 mRNA (PMID 34911549)
- [Air Pollutants results in increased abundance of Ozone] which results in decreased expression of ZFP352 mRNA (PMID 27106289)
- [Air Pollutants results in increased abundance of [Ozone co-treated with Soot]] which results in increased expression of ZFP354B mRNA (PMID 34911549)
- [Air Pollutants results in increased abundance of [Ozone co-treated with Soot]] which results in decreased expression of ZFP366 mRNA (PMID 34911549)
- [Air Pollutants results in increased abundance of Ozone] which results in decreased expression of ZFP366 mRNA (PMID 34911549)
- [Air Pollutants results in increased abundance of [Ozone co-treated with Soot]] which results in decreased expression of ZFP39 mRNA (PMID 34911549)
- [Air Pollutants results in increased abundance of [Ozone co-treated with Soot]] which affects the expression of ZFP41 mRNA (PMID 34911549)
- [Air Pollutants results in increased abundance of Ozone] which results in increased expression of ZFP41 mRNA (PMID 34911549)
- [Air Pollutants results in increased abundance of Ozone] which results in decreased expression of ZFP438 mRNA (PMID 34911549)
- [Air Pollutants results in increased abundance of Ozone] which results in decreased expression of ZFP462 mRNA (PMID 27106289)
- [Air Pollutants results in increased abundance of [Ozone co-treated with Soot]] which results in decreased expression of ZFP521 mRNA (PMID 34911549)
- [Air Pollutants results in increased abundance of Ozone] which results in increased expression of ZFP54 mRNA (PMID 34911549)
- [Air Pollutants results in increased abundance of [Ozone co-treated with Soot]] which results in decreased expression of ZFP558 mRNA (PMID 34911549)
- [Air Pollutants results in increased abundance of [Ozone co-treated with Soot]] which results in increased expression of ZFP560 mRNA (PMID 34911549)
- [Air Pollutants results in increased abundance of Ozone] which results in increased expression of ZFP568 mRNA (PMID 34911549)
- [Air Pollutants results in increased abundance of Ozone] which results in increased expression of ZFP619 mRNA (PMID 34911549)
- [Air Pollutants results in increased abundance of [Ozone co-treated with Soot]] which results in decreased expression of ZFP641 mRNA (PMID 34911549)
- [Air Pollutants results in increased abundance of Ozone] which results in decreased expression of ZFP641 mRNA (PMID 27106289, 34911549)
- [Air Pollutants results in increased abundance of [Ozone co-treated with Soot]] which results in decreased expression of ZFP652 mRNA (PMID 34911549)
- [Air Pollutants results in increased abundance of [Ozone co-treated with Soot]] which results in increased expression of ZFP655 mRNA (PMID 34911549)
- [Air Pollutants results in increased abundance of Ozone] which results in increased expression of ZFP655 mRNA (PMID 34911549)
- [Air Pollutants results in increased abundance of [Ozone co-treated with Soot]] which results in increased expression of ZFP668 mRNA (PMID 34911549)
- [Air Pollutants results in increased abundance of [Ozone co-treated with Soot]] which results in decreased expression of ZFP69 mRNA (PMID 34911549)
- [Air Pollutants results in increased abundance of Ozone] which results in decreased expression of ZFP704 mRNA (PMID 27106289)
- [Air Pollutants results in increased abundance of Ozone] which results in decreased expression of ZFP707 mRNA (PMID 34911549)
- [Air Pollutants results in increased abundance of [Ozone co-treated with Soot]] which results in decreased expression of ZFP740 mRNA (PMID 34911549)
- [Air Pollutants results in increased abundance of Ozone] which results in increased expression of ZFP819 mRNA (PMID 34911549)
- [Air Pollutants results in increased abundance of [Ozone co-treated with Soot]] which results in decreased expression of ZFP831 mRNA (PMID 34911549)
- [Air Pollutants results in increased abundance of [Ozone co-treated with Soot]] which results in decreased expression of ZFP874B mRNA (PMID 34911549)
- [Air Pollutants results in increased abundance of [Ozone co-treated with Soot]] which results in decreased expression of ZFP931 mRNA (PMID 34911549)
- [Air Pollutants results in increased abundance of [Ozone co-treated with Soot]] which results in decreased expression of ZFP939 mRNA (PMID 34911549)
- [Air Pollutants results in increased abundance of [Ozone co-treated with Soot]] which results in decreased expression of ZFP94 mRNA (PMID 34911549)
- [Air Pollutants results in increased abundance of [Ozone co-treated with Soot]] which results in decreased expression of ZFP959 mRNA (PMID 34911549)
- [Air Pollutants results in increased abundance of [Ozone co-treated with Soot]] which results in decreased expression of ZFP966 mRNA (PMID 34911549)
- [Air Pollutants results in increased abundance of [Ozone co-treated with Soot]] which results in increased expression of ZFP991 mRNA (PMID 34911549)
- [Air Pollutants results in increased abundance of [Ozone co-treated with Soot]] which results in decreased expression of ZFTA mRNA (PMID 34911549)
- [Air Pollutants results in increased abundance of [Ozone co-treated with Soot]] which results in decreased expression of ZGPAT mRNA (PMID 34911549)
- [Air Pollutants results in increased abundance of Ozone] which results in decreased expression of ZKSCAN4 mRNA (PMID 27106289)
- [Air Pollutants results in increased abundance of [Ozone co-treated with Soot]] which results in increased expression of ZMYM1 mRNA (PMID 34911549)
- [Air Pollutants results in increased abundance of Ozone] which results in decreased expression of ZMYM5 mRNA (PMID 34911549)
- [Air Pollutants results in increased abundance of [Ozone co-treated with Soot]] which results in increased expression of ZMYND10 mRNA (PMID 34911549)
- [Air Pollutants results in increased abundance of [Ozone co-treated with Soot]] which results in increased expression of ZMYND19 mRNA (PMID 34911549)
- [Air Pollutants results in increased abundance of Ozone] which results in increased expression of ZMYND19 mRNA (PMID 34911549)
- [Air Pollutants results in increased abundance of [Ozone co-treated with Soot]] which results in increased expression of ZNRD2 mRNA (PMID 34911549)
- [Air Pollutants results in increased abundance of Ozone] which results in decreased expression of ZRANB1 mRNA (PMID 34911549)
- [Air Pollutants results in increased abundance of [Ozone co-treated with Soot]] which results in increased expression of ZRANB3 mRNA (PMID 34911549)
- [Air Pollutants results in increased abundance of Ozone] which results in increased expression of ZRANB3 mRNA (PMID 34911549)
- [Air Pollutants results in increased abundance of [Ozone co-treated with Soot]] which results in decreased expression of ZRSR2-PS1 mRNA (PMID 34911549)
- [Air Pollutants results in increased abundance of Ozone] which results in decreased expression of ZRSR2-PS1 mRNA (PMID 34911549)
- [Air Pollutants results in increased abundance of [Ozone co-treated with Soot]] which results in decreased expression of ZSCAN26 mRNA (PMID 34911549)
- [Air Pollutants results in increased abundance of [Ozone co-treated with Soot]] which results in increased expression of ZSWIM2 mRNA (PMID 34911549)
- [Air Pollutants results in increased abundance of Ozone] which results in increased expression of ZSWIM2 mRNA (PMID 34911549)
- [Air Pollutants results in increased abundance of [Ozone co-treated with Soot]] which results in increased expression of ZWILCH mRNA (PMID 34911549)
- [Air Pollutants results in increased abundance of Ozone] which results in increased expression of ZWILCH mRNA (PMID 34911549)
- [Air Pollutants results in increased abundance of [Ozone co-treated with Soot]] which results in decreased expression of ZYX mRNA (PMID 34911549)
- [Air Pollutants results in increased abundance of Ozone] which results in decreased expression of ZYX mRNA (PMID 34911549)

Effects on cell and tissue processes:
- [Ozone results in increased cellular response to lipopolysaccharide] which results in increased acute inflammatory response, in Lung, Neutrophils, Macrophages, Macrophages, Alveolar (PMID 38749002)
- Ozone results in increased apoptotic process, in Lung (PMID 26135595)
- [Air Pollutants results in increased abundance of [Ozone co-treated with Soot]] which affects ATP metabolic process, in Lung (PMID 34911549)
- [[Air Pollutants results in increased abundance of [Ozone co-treated with Soot]] which affects ATP metabolic process] which results in decreased abundance of Adenosine Triphosphate, in Lung (PMID 34911549)
- Ozone results in increased autophagy, in Lung (PMID 35866636)
- Ozone results in increased canonical glycolysis, in Lung, Macrophages (PMID 38897669)
- [Air Pollutants results in increased abundance of [Ozone co-treated with Soot]] which results in increased cell population proliferation, in Lung (PMID 34911549)
- [[Air Pollutants results in increased abundance of [Ozone co-treated with Soot]] which results in increased cell population proliferation] which results in increased expression of MKI67 protein, in Lung (PMID 34911549)
- [Air Pollutants results in increased abundance of Ozone] which results in decreased cell redox homeostasis, in Pulmonary Alveoli (PMID 25010831)
- [Ozone co-treated with Ovalbumin] results in decreased cell redox homeostasis, in Lung (PMID 29499403)
- sodium bisulfide inhibits the reaction [[Air Pollutants results in increased abundance of Ozone] which results in decreased cell redox homeostasis], in Pulmonary Alveoli (PMID 25010831)
- alpha-Tocopherol inhibits the reaction [Ozone promotes the reaction [Ovalbumin results in increased cellular extravasation]], in Lung (PMID 29284473)
- [Ozone co-treated with Ovalbumin] results in increased cellular extravasation, in Lung (PMID 29499403)
- Ozone promotes the reaction [Ovalbumin results in increased cellular extravasation], in Lung (PMID 29284473)
- SB 239063 inhibits the reaction [Ozone promotes the reaction [Ovalbumin results in increased cellular extravasation]], in Lung (PMID 29284473)
- [[Ozone results in increased oxidation of Particulate Matter] which results in increased chemical synthesis of Aerosols] which results in increased cellular response to DNA damage stimulus, in Plasma (PMID 25361045)
- [[Ozone results in increased oxidation of Vehicle Emissions] which results in increased chemical synthesis of Aerosols] which results in increased cellular response to DNA damage stimulus, in Plasma (PMID 25361045)
- ferric ammonium citrate inhibits the reaction [[Ozone results in increased cellular response to external biotic stimulus] which results in increased susceptibility to Methacholine Compounds] (PMID 24862973)
- Ozone results in increased cellular response to external biotic stimulus (PMID 24862973)
- [Ozone results in increased cellular response to external biotic stimulus] which results in increased susceptibility to Methacholine Compounds (PMID 24862973)
- [Ozone results in increased cellular response to lipopolysaccharide] which results in increased cellular response to nitrosative stress, in Lung (PMID 38749002)
- [Ozone results in increased cellular response to lipopolysaccharide] which results in increased cellular response to oxidative stress, in Lung (PMID 38749002)
- Ozone results in increased cholesterol metabolic process, in Lung (PMID 27703007)
- [Ozone results in increased cholesterol metabolic process] which results in decreased abundance of Cholesterol, in Lung (PMID 27703007)
- [Ozone results in increased cholesterol metabolic process] which results in increased chemical synthesis of atheronal-A, in Lung (PMID 27703007)
- [Ozone results in increased cholesterol metabolic process] which results in increased chemical synthesis of atheronal-B, in Lung (PMID 27703007)
- [Air Pollutants results in increased abundance of [Ozone co-treated with Soot]] which results in decreased cytochrome-c oxidase activity, in Lung, Mitochondria (PMID 34911549)
- [Air Pollutants results in increased abundance of Ozone] which results in decreased cytochrome-c oxidase activity, in Lung, Mitochondria (PMID 34911549)
- NFE2L2 protein affects the reaction [Ozone results in increased cytolysis], in Lung (PMID 23766849)
- Ozone results in increased cytolysis, in Lung (PMID 23766849)
- Ozone results in decreased elastic fiber assembly, in Lung (PMID 35866636)
- [Air Pollutants results in increased abundance of Ozone] promotes the reaction [Ovalbumin results in increased eosinophil extravasation], in Pulmonary Alveoli (PMID 24188200)
- [Air Pollutants results in increased abundance of Ozone] which results in increased eosinophil extravasation, in Lung (PMID 28891433)
- [Air Pollutants results in increased abundance of Ozone] which results in increased eosinophil extravasation, in Pulmonary Alveoli (PMID 23019345, 26731380, 27106289)
- [Dexamethasone co-treated with SB 239063] inhibits the reaction [[Air Pollutants results in increased abundance of Ozone] promotes the reaction [Ovalbumin results in increased eosinophil extravasation]], in Pulmonary Alveoli (PMID 24188200)
- [IL2RG protein co-treated with RAG2 protein] promotes the reaction [[Air Pollutants results in increased abundance of Ozone] which results in increased eosinophil extravasation], in Lung (PMID 28891433)
- [MBL1 co-treated with MBL2] promotes the reaction [[Air Pollutants results in increased abundance of Ozone] which results in increased eosinophil extravasation], in Pulmonary Alveoli (PMID 27106289)
- Ozone promotes the reaction [Ovalbumin results in increased eosinophil extravasation], in Lung (PMID 29284473)
- Ozone promotes the reaction [Soot results in increased eosinophil extravasation], in Pulmonary Alveoli (PMID 27570198)
- SB 239063 inhibits the reaction [Ozone promotes the reaction [Ovalbumin results in increased eosinophil extravasation]], in Lung (PMID 29284473)
- sodium bisulfide inhibits the reaction [[Air Pollutants results in increased abundance of Ozone] which results in increased eosinophil extravasation], in Pulmonary Alveoli (PMID 26731380)
- [Vehicle Emissions results in increased abundance of Ozone] which results in increased eosinophil extravasation, in Pulmonary Alveoli (PMID 21355040)
- NFE2L2 protein affects the reaction [Ozone results in increased epithelial cell migration], in Lung, Epithelial Cells (PMID 23766849)
- Ozone results in increased epithelial cell migration, in Lung, Epithelial Cells (PMID 23766849)
- NFE2L2 protein affects the reaction [Ozone results in increased epithelial cell proliferation involved in lung morphogenesis], in Lung, Epithelial Cells (PMID 23766849)
- Ozone results in increased epithelial cell proliferation involved in lung morphogenesis, in Lung, Epithelial Cells (PMID 23766849)
- [Air Pollutants results in increased abundance of Ozone] which results in increased epithelial to mesenchymal transition, in Bronchi, Epithelial Cells (PMID 29791759)
- CTNNAL1 protein inhibits the reaction [[Air Pollutants results in increased abundance of Ozone] which results in increased epithelial to mesenchymal transition], in Bronchi, Epithelial Cells (PMID 29791759)
- [Ozone results in increased extracellular vesicle biogenesis] which results in increased extracellular vesicle, in Lung (PMID 34558223)
- [[Ozone results in increased extracellular vesicle biogenesis] which results in increased extracellular vesicle] which results in decreased expression of MIR351 mRNA, in Lung (PMID 34558223)
- [[Ozone results in increased extracellular vesicle biogenesis] which results in increased extracellular vesicle] which results in decreased expression of MIR378A mRNA, in Lung (PMID 34558223)
- [[Ozone results in increased extracellular vesicle biogenesis] which results in increased extracellular vesicle] which results in increased expression of MIR2137 mRNA, in Lung (PMID 34558223)
- [[Ozone results in increased extracellular vesicle biogenesis] which results in increased extracellular vesicle] which results in increased expression of MIR2137 mRNA alternative form, in Lung (PMID 34558223)
- [[Ozone results in increased extracellular vesicle biogenesis] which results in increased extracellular vesicle] which results in increased expression of MIR22 mRNA, in Lung (PMID 34558223)
- [Ozone results in increased leukocyte migration involved in inflammatory response] which results in increased extracellular vesicle, in Lung (PMID 34558223)
- [[Ozone results in increased leukocyte migration involved in inflammatory response] which results in increased extracellular vesicle] which results in decreased expression of MIR351 mRNA, in Lung (PMID 34558223)
- [[Ozone results in increased leukocyte migration involved in inflammatory response] which results in increased extracellular vesicle] which results in decreased expression of MIR378A mRNA, in Lung (PMID 34558223)
- [[Ozone results in increased leukocyte migration involved in inflammatory response] which results in increased extracellular vesicle] which results in increased expression of MIR2137 mRNA, in Lung (PMID 34558223)
- [[Ozone results in increased leukocyte migration involved in inflammatory response] which results in increased extracellular vesicle] which results in increased expression of MIR2137 mRNA alternative form, in Lung (PMID 34558223)
